Organism: Homo sapiens
Category: Drug Action

## Compounds and other labels in the diagram
Levosimendan

Pathway: Levosimendan Drug Metabolism Action Pathway (PW145023)